Pathway figure: Normalization of sphingomyelin levels by 2-hydroxyoleic acid induces autophagic cell death of SF767 cancer cells
Paper: Normalization of sphingomyelin levels by 2-hydroxyoleic acid induces autophagic cell death of SF767 cancer cells. Silvia Terés, et al. Autophagy. 2012 Oct 1;8(10):1542-1544. PMC3463457
Automatic matches of the figure's words to Homo sapiens gene names (unchecked): AKT1, CDKN1A, CDK6, MAPK1, CDKN1B, ELK1, FOXO1, PRB1, E2F1, MTOR

Caption: Figure 1. The induction of autophagy in glioma cells treated with 2OHOA. The illustration on the left depicts the membrane structure and the active (black) or inactive (red) cell signals in glioma cells. High PE and low SM levels favor the activation of the MAPK pathway, which in turn induces the activity of the cyclin-CDK and PI3K pathways. The illustration on the right depicts the membrane lipid status in 2OHOA-treated cells, with more SM and less PE than untreated glioma cells, which causes the uncoupling of RAS and the concomitant inactivation of the MAPK and related pathways. Activation of FOXO1, overexpression of CDKN1B, hypophosphorylation of RB1 and inactivation of AKT1, contributes to the molecular scenario associated with the activation of autophagy in glioma but not normal cells. In this context, the membrane lipid structure appears to be the most upstream event that controls cell proliferation, differentiation and autophagy in glioma cells, SGMS thereby representing a new target for anticancer therapies.
